Reaction: 4-keto-anhydrotetracycline:FADH2 oxidoreductase (7-halogenating)
KEGG reaction R05456

## Equation
4-Keto-anhydrotetracycline + FADH2 + Cl- + Oxygen + H+ <=> 4-Ketoanhydrochlortetracycline + FAD + 2 H2O

## Substrate-product pairs
  FAD / FADH2 (RC00126)
  4-Ketoanhydrochlortetracycline / 4-Keto-anhydrotetracycline (RC00949)

## Enzymes
  (EC 1.14.14.-)

## Orthologs
  tetracycline 7-halogenase / FADH2 O2-dependent halogenase (ctcP, cts4, K14257)

## Comment
  chl gene
